DNMT3A (DNA methyltransferase 3 alpha)
Homo sapiens, PhosphoSitePlus regulatory sites

Protein type: Amino Acid Metabolism - cysteine and methionine; EC 2.1.1.37; METHYLTRANSFERASE; Methyltransferase; Methyltransferase, DNA
UniProt: Q9Y6K1

Modified sites with a known effect (4):
- S255 phosphorylation: QQPTDPAsPTVATTP | function: molecular association, regulation; intracellular localization | process: transcription, induced | other binding: DNA (disrupted) | note: blocks transcription of SOX9, collagen II and aggrecan | PMID 25159139
- S390 phosphorylation: LFPVCHDsDESDTAK | function: methylation; intracellular localization; enzymatic activity, inhibited | note: decreases methylation of CpG | PMID 25066127
- S393 phosphorylation: VCHDSDEsDTAKAVE | function: methylation; intracellular localization; enzymatic activity, inhibited | note: decreases methylation of CpG | PMID 25066127
- R882 methylation: TDVSNMSrLARQRLL | function: molecular association, regulation; methylation; enzymatic activity, induced | process: cell differentiation, induced; transcription, altered | protein binding: DNMT3A (disrupted) | other binding: DNA (disrupted) | note: DNA binding using fluorescence polarization, R882H mutation causes a reduction in DNA methyltransferase activity, and stabilizes the formation of large oligomers reducing  activity, ; R882 mutants R882 showed DNA methylation of CpGs were significantly lower at HLF transcription start sites as compared to controls. | PMID 31076446; 31582562
